Data on one enzyme class from the literature (BRENDA) (part 2 of 6)
Reaction: ATP + L-proline + tRNAPro = AMP + diphosphate + L-prolyl-tRNAPro

Substrates and products (continued):
- ATP + L-proline + tRNAPro -> AMP + diphosphate + L-prolyl-tRNAPro; Rattus norvegicus, Bos taurus, Escherichia coli, Mammalia, Homo sapiens, Ovis aries, Thermus aquaticus, Phaseolus vulgaris, Delonix regia, Polygonatum multiflorum, Cricetulus griseus, Methanothermobacter thermautotrophicus, Methanocaldococcus jannaschii, Moloney murine leukemia virus [Ogata 1991, Walker 1983, Heacock 1996, Kerjan 1992, Ting 1992, Stehlin 1997, Bianchi 1992, Rivera 1984, Busiello 1980, Arbeeny 1979, Jeannin 1976, Norris 1974, Norris 1973a, Norris 1973b, Norris 1972, Papas 1971, Peterson 1965, Nathanson 2000, Ambrogelly 2005, Praetorius-Ibba 2005, Praetorius-Ibba 2007, Wei 2008]
- ATP + L-proline + tRNAPro -> AMP + diphosphate + L-prolyl-tRNAPro (3,4-dehydro-DL-proline can replace proline in ATP-diphosphate exchange); Phaseolus vulgaris, Delonix regia, Hemerocallis fulva, Ranunculus bulbosus, Beta vulgaris, Parkinsonia aculeata, Convallaria majalis, Escherichia coli, Escherichia coli 9723 [Norris 1972, Norton 1964, Peterson 1965]
- ATP + L-proline + tRNAPro -> AMP + diphosphate + L-prolyl-tRNAPro (4-hydroxy-L-proline can replace proline in ATP-diphosphate exchange); Escherichia coli, Escherichia coli 9723 [Norton 1964]
- ATP + L-proline + tRNAPro -> AMP + diphosphate + L-prolyl-tRNAPro (L-azetidine-2-carboxylic acid can replace proline in ATP-diphosphate exchange (not)); Phaseolus vulgaris, Hemerocallis fulva, Ranunculus bulbosus, Beta vulgaris, Asparagus officinalis, Pisum sativum [Norris 1972, Peterson 1965]
- ATP + L-proline + tRNAPro -> AMP + diphosphate + L-prolyl-tRNAPro (L-thiazolidine-4-carboxylic acid can replace proline in ATP-diphosphate exchange); Phaseolus vulgaris, Delonix regia, Ranunculus bulbosus, Beta vulgaris, Parkinsonia aculeata [Norris 1972, Peterson 1965]
- ATP + L-proline + tRNAPro -> AMP + diphosphate + L-prolyl-tRNAPro (N-methylglycine can replace proline in ATP-diphosphate exchange); Phaseolus vulgaris, Delonix regia, Hemerocallis fulva, Ranunculus bulbosus, Beta vulgaris, Parkinsonia aculeata, Convallaria majalis [Norris 1972]
- ATP + L-proline + tRNAPro -> AMP + diphosphate + L-prolyl-tRNAPro (Thermus thermophilus prolyl-tRNA synthetase exhibits a cysteinyl-tRNA synthetase activity although the organism also encodes a canonical cysteinyl-tRNA synthetase); Thermus thermophilus, Thermus thermophilus HB27 / ATCC BAA-163 / DSM 7039 [Feng 2002]
- ATP + L-proline + tRNAPro -> AMP + diphosphate + L-prolyl-tRNAPro (a two-step reaction); Deinococcus radiodurans [Zhang 2006]
- ATP + L-proline + tRNAPro -> AMP + diphosphate + L-prolyl-tRNAPro (activation of proline does not require tRNA. The dual specificity enzyme must distinguish cysteine from proline directly, without the assistance of each cognate tRNA, to achieve the necessary specificity required for protein synthesis); Methanocaldococcus jannaschii, Methanocaldococcus jannaschii DSM 2661 [Lipman 2002b]
- ATP + L-proline + tRNAPro -> AMP + diphosphate + L-prolyl-tRNAPro (binding of L-proline and ATP causes conformational changes in the proline binding loop and motif 2 loop, formation of an activated prolyl-adenylate reaction intermediate, required for the final conformational ordering of a ten residue peptide, the ordered loop, close to the active site); Thermus thermophilus [Yaremchuk 2001]
- ATP + L-proline + tRNAPro -> AMP + diphosphate + L-prolyl-tRNAPro (cis(exo)-3,4-methano-L-proline can replace proline on ATP-diphosphate exchange); Delonix regia, Parkinsonia aculeata, Convallaria majalis [Norris 1972]
- ATP + L-proline + tRNAPro -> AMP + diphosphate + L-prolyl-tRNAPro (editing mechanism, the aminoacylation active site plays a significant role in preserving the fidelity of translation by acting as a filter that selectively releases non-cognate adenylates into solution, while protecting the cognate adenylate from hydrolysis, overview, scheme showing proposed pre-transfer and posttransfer editing pathways, overview); Escherichia coli [Hati 2006]
- ATP + L-proline + tRNAPro -> AMP + diphosphate + L-prolyl-tRNAPro (initial docking state of the tRNAPro in which the anticodon stem-loop is engaged, particularly via the tRNAPro-specific bases G35 and G36, but the 3'-end does not enter the active site); Thermus thermophilus [Yaremchuk 2000b]
- ATP + L-proline + tRNAPro -> AMP + diphosphate + L-prolyl-tRNAPro (mitochondria-specific tRNAPro is not recognized by the cytoplasmic enzyme, but can be charged by the organellar or the E. coli enzyme); Phaseolus vulgaris [Jeannin 1976]
- ATP + L-proline + tRNAPro -> AMP + diphosphate + L-prolyl-tRNAPro (mutations are introduced into the acceptor stem and the anticodon. Variants containing a single substitution of C72 or A73, or of one of the anticodon nucleotides, are created by site-directed mutagenesis. Substitution of A73 in Methanococcus jannaschii tRNAPro by any of the other three nucleotides has a small effect (about 10fold) on kcat/Km. The G73 substitution has the most severe effect (12.2fold), whereas the C73 or U73 substitution has a smaller effect (2-fold and 6-fold, respectively). A73 is much less significant for Methanococcus jannaschii tRNA recognition than it is for the Escherichia coli tRNA. The weak contribution of A73 to recognition by Methanococcus jannaschii ProRS, however, is comparable with that of C73 in the human system. Position 72 of Methanococcus jannaschii tRNAPro also has a minor role in aminoacylation. Substitution with any other nucleotide has a less than 10fold effect on kcat/Km. The U substitution results in the largest decrease (5.3fold), followed by the G substitution (2.2fold). The A substitution is well tolerated with only a 1.4fold decrease in kcat/Km. Substitution of U34 with A or G has no effect on aminoacylation, whereas substitution with C results in only a 1.3fold decrease. The anticodon nucleotide G35 of tRNAPro is a minor determinant for aminoacylation. Substitution of G35 with A has the largest effect (9fold), followed by the C substitution (8fold), and the U substitution (1.5fold). The most important specificity determinant in Methanococcus jannaschii tRNAPro is G36. Substitution with C alone reduces the kcat/Km of aminoacylation by 250fold, and substitution with A results in a nearly 40fold decrease. The exception is the U substitution, which maintains a kcat/Km that is similar to that of the wild-type tRNA. A representative aminoacylation assay of the C36, A36, and U36 mutants relative to that of the wild-type is shown); Methanocaldococcus jannaschii, Methanocaldococcus jannaschii DSM 2661 [Burke 2001]
- ATP + L-proline + tRNAPro -> AMP + diphosphate + L-prolyl-tRNAPro (no deacetylation by the wild-type enzyme, but mutants H369C and H369A is able to deacetylate Pro-tRNAPro); Escherichia coli [Wong 2002]
- ATP + L-proline + tRNAPro -> AMP + diphosphate + L-prolyl-tRNAPro (recognition elements of Aeropyrum pernix tRNAPro are determined to be G35 and G36 of anticodon, discriminator base A73, and G1-C72 base pair at acceptor stem end); Aeropyrum pernix, Aeropyrum pernix DSM 11879 [Yokozawa 2003]
- ATP + L-proline + tRNAPro -> AMP + diphosphate + L-prolyl-tRNAPro (semi-synthetic human tRNAPro prepared by annealing a 5'-57-mer fragment to a 3'-16-mer. The 5'-57-mer is prepared by in vitro transcription); Homo sapiens [An 2008]
- ATP + L-proline + tRNAPro -> AMP + diphosphate + L-prolyl-tRNAPro (small-substrate recognition by the prokaryote-type ProRS, model for posttransfer editing conformation, overview); Enterococcus faecalis, Rhodopseudomonas palustris [Crepin 2006]
- ATP + L-proline + tRNAPro -> AMP + diphosphate + L-prolyl-tRNAPro (the C-terminal anticodon binding domain with an alpha/beta fold binds to the anticodon stem-loop from the major groove side); Thermus thermophilus, Thermus thermophilus HB8 / ATCC 27634 / DSM 579 [Cusack 1998]
- ATP + L-proline + tRNAPro -> AMP + diphosphate + L-prolyl-tRNAPro (the chloroplastic-specific tRNAPro is not recognized by the cytoplasmic enzyme but can be charged by organellar or E. coli enzyme); Phaseolus vulgaris [Jeannin 1976]
- ATP + L-proline + tRNAPro -> AMP + diphosphate + L-prolyl-tRNAPro (the enzyme mischarges tRNAPro with alanine at a rate that is 6800fold reduced relative to charging with proline. The enzyme is able to hydrolyze misactivated alanine via both pretransfer and post-transfer editing pathways. Mischarging of a tRNAPro transcript with cysteine is also detected. The enzyme stimulates ATP hydrolysis activity with the noncognate amino acid alanine but not in the presence of proline); Methanocaldococcus jannaschii [Beuning 2001]
- ATP + L-proline + tRNAPro -> AMP + diphosphate + L-prolyl-tRNAPro (the enzyme recognizes specific bases of tRNAPro in both the anticodon domain, which mediate initial complex formation, and in the acceptor stem, which is proximal to the site of catalysis, analysis of the molecular interaction between ProRS and the acceptor stem of cognate tRNAPro interaction involves the critical residue R144 in the active site and G72 in the acceptor stem, aminoacylation of G72A-tRNAPro is reduced 170fold compared to wild-type tRNAPro when assayed with wild-type ProRS, whereas only a 2.6fold decrease is observed with mutant R144K ProRS, activity of wild-type and mutant enzymes with wild-type and mutant tRNAs, overview); Escherichia coli [Burke 2008]
- ATP + L-proline + tRNAPro -> AMP + diphosphate + L-prolyl-tRNAPro (the two tRNAsPro in the cytoplasm can be charged by the cytoplasmic enzyme, but not by the organellar enzyme or the E. coli enzyme); Phaseolus vulgaris [Jeannin 1976]
- ATP + L-proline + tRNAPro -> AMP + diphosphate + L-prolyl-tRNAPro (the unmodified transcript of Methanococcus jannaschii tRNAPro is mis-acylated with cysteine. The origin of mischarging is not at the anticodon or acceptor stem. Replacement of the D loop in the tRNA core with that of tRNACys suppresses mischarging with cysteine without compromising the activity of aminoacylation with proline. Prevention of mis-placement by alteration of the core structure or by nucleotide modifications in the tRNA illustrates a novel strategy of the dual-specificity synthetase); Methanocaldococcus jannaschii, Methanocaldococcus jannaschii DSM 2661 [Lipman 2002a]
- ATP + L-proline + tRNAPro <=> AMP + diphosphate + L-prolyl-tRNAPro (two-step reaction); Methanocaldococcus jannaschii [Jacquin-Becker 2002]
- ATP + L-proline + tRNAPro => AMP + diphosphate + L-prolyl-tRNAPro; Escherichia coli [Beuning 2001]
- ATP + L-thiazolidine-4-carboxylic acid + tRNAPro -> ?; Delonix regia [Norris 1972]
- ATP + N-methyl-L-alanine + tRNAPro -> ?; Phaseolus vulgaris [Norris 1972]
- ATP + N-methylglycine + tRNAPro -> ?; Phaseolus vulgaris, Delonix regia, Hemerocallis fulva, Ranunculus bulbosus, Parkinsonia aculeata [Norris 1972]
- ATP + thiazolidine-4-carboxylic acid + tRNAPro -> ?; Phaseolus vulgaris [Norris 1972]
- ATP + trans-4-hydroxyproline + tRNAPro -> AMP + diphosphate + trans-4-hydroxyprolyl-tRNAPro; Escherichia coli [Hati 2006]

Cofactors:
- ATP; Thermus thermophilus, Escherichia coli, Homo sapiens, Candida albicans, Giardia intestinalis, Methanocaldococcus jannaschii, Methanococcus maripaludis, Oryctolagus cuniculus, Cricetulus griseus, Saccharomyces cerevisiae, Methanothermobacter thermautotrophicus, Rhodopseudomonas palustris, Acetoanaerobium sticklandii, Deinococcus radiodurans, Borreliella burgdorferi, Aquifex aeolicus, Magnetospirillum magnetotacticum, Novosphingobium aromaticivorans, Cytophaga hutchinsonii, Moloney murine leukemia virus, Methanopyrus kandleri, Plasmodium falciparum, Enterococcus faecalis, Mus musculus, Arabidopsis thaliana, Mycolicibacterium smegmatis, Toxoplasma gondii [Yaremchuk 2000a, Wong 2002, Yu 2001, Yaremchuk 2000b, Jacquin-Becker 2002, Norcum 1999, Nathanson 2000, Beuning 2001, Ahel 2002, Ambrogelly 2002, Yaremchuk 2001, Kamtekar 2003, Cusack 1998, Hati 2006, Praetorius-Ibba 2007, Zhang 2006, Splan 2008, Wei 2008, Koehrer 2008, Jia 2008, An 2008, Larson 2012, Son 2013, Sanford 2012, Johnson 2013]
- ATP; further papers [Bartholow 2014, Kumar 2012, Saravanan Prabhu 2012, Keller 2012, Hewitt 2017, Adachi 2017, Boyarshin 2017, Jain 2014, Lee 2016a, Lee 2016b, Ravishankar 2016, Jain 2015]
- ATP (binding structure and complex formation with cognate tRNA, overview); Enterococcus faecalis, Rhodopseudomonas palustris [Crepin 2006]

Metals and ions:
- Mg2+; Escherichia coli, Saccharomyces cerevisiae, Methanothermobacter thermautotrophicus, Methanocaldococcus jannaschii, Methanococcus maripaludis, Deinococcus radiodurans, Enterococcus faecalis, Rhodopseudomonas palustris, Homo sapiens, Moloney murine leukemia virus, Methanopyrus kandleri [Hati 2006, Praetorius-Ibba 2007, Zhang 2006, Crepin 2006, Splan 2008, Wei 2008, Koehrer 2008, Jia 2008, An 2008]
- Mg2+ (required); Phaseolus vulgaris, Polygonatum multiflorum, Homo sapiens, Mus musculus, Mycolicibacterium smegmatis [Peterson 1965, Lee 2016a, Ravishankar 2016]
- Mn2+ (can partially replace Mg2+ in activation); Phaseolus vulgaris, Polygonatum multiflorum [Peterson 1965]
- Zn2+; Thermus thermophilus [Yaremchuk 2001]
- Zn2+ (chelated by 4 cysteine residues in the C-terminus); Methanothermobacter thermautotrophicus, Methanocaldococcus jannaschii [Kamtekar 2003]
- Zn2+ (enzyme contains a unique additional zinc-binding domain); Thermus thermophilus [Yaremchuk 2000b]

Activators (+):
- a complex between ProRS and leucyl-tRNA synthetase, LeuRS, in Methanothermobacter thermautotrophicus enhances tRNAPro aminoacylation, overview; Methanothermobacter thermautotrophicus [Praetorius-Ibba 2007]
- tRNA (stimulates l-cysteine activation 2-3fold); Methanocaldococcus jannaschii [Jacquin-Becker 2002]

Inhibitors (-):
- MAZ1310 has no inhibitory effect on enzyme activity; Homo sapiens [Keller 2012]
- no inhibition of Cys-tRNAPro formation by L-sulfinic acid, L-cysteic acid, S-methyl L-cysteine, and homocysteine thiolactone; Methanocaldococcus jannaschii [Ambrogelly 2002]
- 2-(2-chloro-thiophene)-4-quinolinecarboxylic acid; Candida albicans [Yu 2001]
- 2-(2-chloro-thiophene)-4-quinolinecarboxylic acid (weak inhibition); Homo sapiens [Yu 2001]
- 2-(3,4-dichloro-phenyl)-4-quinolinecarboxylic acid; Candida albicans [Yu 2001]
- 2-(3,4-dichloro-phenyl)-4-quinolinecarboxylic acid (weak inhibition); Homo sapiens [Yu 2001]
- 2-(4-[trifluoromethyl]-phenyl)-4-quinolinecarboxylic acid (weak inhibition); Candida albicans, Homo sapiens [Yu 2001]
- 2-(4-bromo-phenyl)-4-quinolinecarboxylic acid; Candida albicans [Yu 2001]
- 2-(4-bromo-phenyl)-4-quinolinecarboxylic acid (weak inhibition); Homo sapiens [Yu 2001]
- 2-(4-bromo-phenyl)-5,7-dichloro-4-quinolinecarboxylic acid; Candida albicans [Yu 2001]
- 2-(4-bromo-phenyl)-5,7-dichloro-4-quinolinecarboxylic acid (weak inhibition); Homo sapiens [Yu 2001]
- 2-(4-bromo-phenyl)-5-methyl-7-chloro-4-quinolinecarboxylic acid; Candida albicans [Yu 2001]
- 2-(4-bromo-phenyl)-5-methyl-7-chloro-4-quinolinecarboxylic acid (weak inhibition); Homo sapiens [Yu 2001]
- 2-(4-bromo-phenyl)-6,8-dimethyl-4-quinolinecarboxylic acid; Candida albicans [Yu 2001]
- 2-(4-bromo-phenyl)-6,8-dimethyl-4-quinolinecarboxylic acid (weak inhibition); Homo sapiens [Yu 2001]
- 2-(4-bromo-phenyl)-6-(4-hydroxyphenyl)-4-quinolinecarboxylic acid; Candida albicans, Homo sapiens [Yu 2001]
- 2-(4-bromo-phenyl)-6-(trifluoromethoxy)-4-quinolinecarboxylic acid (strong inhibition); Candida albicans [Yu 2001]
- 2-(4-bromo-phenyl)-6-(trifluoromethoxy)-4-quinolinecarboxylic acid (weak inhibition); Homo sapiens [Yu 2001]
- 2-(4-bromo-phenyl)-6-alkenyl-4-quinolinecarboxylic acid; Candida albicans, Homo sapiens [Yu 2001]
- 2-(4-bromo-phenyl)-6-amino-4-quinolinecarboxylic acid; Candida albicans, Homo sapiens [Yu 2001]
- 2-(4-bromo-phenyl)-6-bromo-4-quinolinecarboxylic acid; Homo sapiens [Yu 2001]
- 2-(4-bromo-phenyl)-6-bromo-4-quinolinecarboxylic acid (strong inhibition); Candida albicans [Yu 2001]
- 2-(4-bromo-phenyl)-6-bromo-8-(trifluoromethyl)-4-quinolinecarboxylic acid; Candida albicans, Homo sapiens [Yu 2001]
- 2-(4-bromo-phenyl)-6-chloro-4-quinolinecarboxylic acid; Homo sapiens [Yu 2001]
- 2-(4-bromo-phenyl)-6-chloro-4-quinolinecarboxylic acid (strong inhibition); Candida albicans [Yu 2001]
- 2-(4-bromo-phenyl)-6-chloro-8-hydroxymethyl-4-quinolinecarboxylic acid; Candida albicans [Yu 2001]
- 2-(4-bromo-phenyl)-6-chloro-8-hydroxymethyl-4-quinolinecarboxylic acid (weak inhibition); Homo sapiens [Yu 2001]
- 2-(4-bromo-phenyl)-6-chloro-8-methyl-4-quinolinecarboxylic acid; Homo sapiens [Yu 2001]
- 2-(4-bromo-phenyl)-6-chloro-8-methyl-4-quinolinecarboxylic acid (best inhibitor, species-selective); Candida albicans [Yu 2001]
- 2-(4-bromo-phenyl)-6-iodo-4-quinolinecarboxylic acid (strong inhibition); Candida albicans [Yu 2001]
- 2-(4-bromo-phenyl)-6-iodo-4-quinolinecarboxylic acid (weak inhibition); Homo sapiens [Yu 2001]
- 2-(4-bromo-phenyl)-6-methyl-8-chloro-4-quinolinecarboxylic acid; Homo sapiens [Yu 2001]
- 2-(4-bromo-phenyl)-6-methyl-8-chloro-4-quinolinecarboxylic acid (strong inhibition); Candida albicans [Yu 2001]
- 2-(4-bromo-phenyl)-7-bromo-8-methyl-4-quinolinecarboxylic acid; Candida albicans, Homo sapiens [Yu 2001]
- 2-(4-bromo-phenyl)-7-fluoro-8-methyl-4-quinolinecarboxylic acid; Candida albicans, Homo sapiens [Yu 2001]
- 2-(4-methoxy-phenyl)-4-quinolinecarboxylic acid (weak inhibition); Candida albicans, Homo sapiens [Yu 2001]
- 2-[4-(4-fluorophenyl)-5-[[(4-fluorophenyl)carbamoyl]amino]-3-(trifluoromethyl)-1H-pyrazol-1-yl]acetamide; Plasmodium falciparum [Hewitt 2017]
- 2-furyl-4-quinolinecarboxylic acid (weak inhibition); Candida albicans, Homo sapiens [Yu 2001]
- 2-naphthyl-4-quinolinecarboxylic acid; Candida albicans [Yu 2001]
- 2-naphthyl-4-quinolinecarboxylic acid (weak inhibition); Homo sapiens [Yu 2001]
- 2-phenyl-4-quinolinecarboxylic acid (weak inhibition); Candida albicans, Homo sapiens [Yu 2001]
- 2-pyridyl-4-quinolinecarboxylic acid (weak inhibition); Candida albicans, Homo sapiens [Yu 2001]
- 2-Pyrrolidinone; Phaseolus vulgaris [Norris 1972]
- 3,4-Dehydroproline; Delonix regia, Phaseolus vulgaris [Norris 1972]
- 3,4-Dehydroproline (competitive inhibition of proline transfer to tRNA, no inhibition of proline-dependent ATP-diphosphate exchange); Escherichia coli [Norton 1964]
- 3-(3,3-dimethylbutanamido)-N-[(naphthalen-1-yl)methyl]pyrazine-2-carboxamide; Homo sapiens [Adachi 2017]
- 3-[(cyclohexanecarbonyl)amino]-N-(2,3-dihydro-1H-inden-2-yl)pyrazine-2-carboxamide; Homo sapiens [Adachi 2017]
- 3-[4-(4-fluorophenyl)-5-[[(4-fluorophenyl)carbamoyl]amino]-1-methyl-1H-pyrazol-3-yl]propanamide; Plasmodium falciparum [Hewitt 2017]
- 3-pyrroline; Delonix regia, Phaseolus vulgaris [Norris 1972]
- 3-Selenaproline (competitive); Escherichia coli, Rattus norvegicus [Busiello 1980]
- 4-(4-fluorophenyl)-1-methyl-3-(trifluoromethyl)-1H-pyrazol-5-amine; Plasmodium falciparum [Hewitt 2017]
- 4-(4-fluorophenyl)-5-[[(4-fluorophenyl)carbamoyl]amino]-1-methyl-1H-pyrazole-3-carboxamide; Plasmodium falciparum [Hewitt 2017]
- 4-Methylene-DL-proline (weak); Delonix regia [Norris 1972]
- 5'-O-(N-[prolyl]-sulphamoyl) adenosine (i.e. ProAMS, a nonhydrolyzable analogue of the prolyl-adenylate); Enterococcus faecalis, Rhodopseudomonas palustris [Crepin 2006]
- 5'-O-[N-(L-alanyl)-sulfamoyl]adenosine (a non-hydrolyzable adenylate analogue, a potent inhibitor of the ATP-diphosphate exchange reaction); Escherichia coli [Hati 2006]
- 5'-O-[N-(L-Prolyl)-sulfamoyl]adenosine; Escherichia coli [Heacock 1996]
- 5'-O-[N-(L-Prolyl)-sulfamoyl]adenosine (a non-hydrolyzable adenylate analogue); Escherichia coli [Hati 2006]
- 6-fluoro-febrifugine; Plasmodium falciparum, Toxoplasma gondii [Jain 2015]
- 7-bromo-6-chloro-3-[3-[3-hydroxy-2-piperidinyl]-2-oxopropyl]-4-quinazolinone; Plasmodium falciparum, Toxoplasma gondii [Jain 2015]
- azetidine-2-carboxylic acid (at 0.2 mM isozyme ProRS-Org is inhibited by 25%); Arabidopsis thaliana [Lee 2016b]
- cis(exo)-3,4-Methano-L-proline; Delonix regia, Phaseolus vulgaris [Norris 1972]
- cis-3-hydroxy-L-proline (weak); Delonix regia, Phaseolus vulgaris [Norris 1972]
- CsCl (concentration required to inhibit ATP-diphosphate exchange by 50%: 0.5 M); Delonix regia [Norris 1972]
- CsCl (concentration required to inhibit ATP-diphosphate exchange by 50%: 0.51 M); Parkinsonia aculeata [Norris 1972]
- CsCl (concentration required to inhibit ATP-diphosphate exchange by 50%: 1.7 M); Phaseolus vulgaris [Norris 1972]
- CsCl (concentration required to inhibit ATP-diphosphate exchange by 50%: above 2 M); Beta vulgaris [Norris 1972]
- cysteamine (inhibition of Cys-tRNAPro formation); Methanocaldococcus jannaschii [Ambrogelly 2002]
- cysteinyl-sulfamoyl-adenylate (i.e. Cys-AMS, intermediate analogue, competitive inhibition); Methanothermobacter thermautotrophicus [Kamtekar 2003]
- D-cysteine-DL-homocysteine (inhibition of Cys-tRNAPro formation); Methanocaldococcus jannaschii [Ambrogelly 2002]
- DL-Proline amide; Phaseolus vulgaris [Norris 1972]
- febrifugine; Homo sapiens, Plasmodium falciparum, Toxoplasma gondii [Keller 2012, Hewitt 2017, Jain 2015]
- glyburide; Plasmodium falciparum [Hewitt 2017]
- halofuginone; Plasmodium falciparum, Homo sapiens, Toxoplasma gondii [Hewitt 2017, Adachi 2017, Jain 2014, Jain 2015]
- halofuginone (competitive inhibitor); Homo sapiens [Keller 2012]
- halofuginone (strong inhibition at 0.001 mM); Homo sapiens [Son 2013]
- iodoacetamide (more than 90% protection by 10 mM ATP or 10 mM ATP + 10 mM Pro); Escherichia coli [Stehlin 1997]
- KCl (concentration required to inhibit ATP-diphosphate exchange by 50%: 0.37 M); Delonix regia [Norris 1972]
- KCl (concentration required to inhibit ATP-diphosphate exchange by 50%: 0.4 M); Parkinsonia aculeata [Norris 1972]
- KCl (concentration required to inhibit ATP-diphosphate exchange by 50%: 2.1 M); Phaseolus vulgaris [Norris 1972]
- KCl (concentration required to inhibit ATP-diphosphate exchange by 50%: above 2 M); Beta vulgaris [Norris 1972]
- L-azetidine-2-carboxylic acid; Delonix regia, Phaseolus vulgaris [Norris 1972]
- L-cysteine (competitive inhibition of prolylation. A 40fold excess over L-proline concentration reduces the prolylation activity by 80%, no inhibition of mutant P100A); Methanocaldococcus jannaschii [Stathopoulos 2001a]
- L-cysteine ethyl ester (inhibition of Cys-tRNAPro formation); Methanocaldococcus jannaschii [Ambrogelly 2002]
- L-cysteine methyl ester (inhibition of Cys-tRNAPro formation); Methanocaldococcus jannaschii [Ambrogelly 2002]
- L-proline (competitive inhibition of cysteinylation. A 40fold excess over L-cysteine concentration reduces the cysteinylation activity by over 80%, no inhibition of mutant E103A); Methanocaldococcus jannaschii [Stathopoulos 2001a]
- L-thiazolidine-4-carboxylic acid; Delonix regia, Phaseolus vulgaris [Norris 1972]

Enzyme: EC 6.1.1.15: proline-tRNA ligase.

References:
[Ogata 1991] Ogata, K.; Kurahashi, A.; Tanaka, S.; Ohsue, H.; Terao, K. Occurence of 5SrRNA in high molecular weight complexes of aminoacyl-tRNA synthetases in a rat liver supernatant (1991), J. Biochem., 110, 1030-1036.
[Walker 1983] Walker, E.J.; Treacy, G.B.; Jeffrey, P.D. Molecular weights of mitochondrial and cytoplasmic aminoacyl-tRNA synthetases of beef liver and their complexes (1983), Biochemistry, 22, 1934-1941.
[Heacock 1996] Heacock, D.; Forsyth, C.J.; Shiba, K.; Musier-Forsyth, K. Synthesis and aminoacyl-tRNA synthetase inhibitory activity of prolyl adenylate analogs (1996), Bioorg. Chem., 24, 273-289.
[Kerjan 1992] Kerjan, P.; Triconnet, M.; Waller, J.P. Mammalian prolyl-tRNA synthetase corresponds to the approximately 150 kDa subunit of the high-Mr aminoacyl-tRNA synthetase complex (1992), Biochimie, 74, 195-205.
[Ting 1992] Ting, S.M.; Bogner, P.; Dignam, J.D. Isolation of prolyl-tRNA synthetase as a free form and as a form associated with glutamyl-tRNA synthetase (1992), J. Biol. Chem., 267, 17701-17709.
[Stehlin 1997] Stehlin, C.; Heacock, D.H.; Liu, H.; Musier-Forsyth, K. Chemical modification and site-directed mutagenesis of the single cysteine in motif 3 of class II Escherichia coli prolyl-tRNA synthetase (1997), Biochemistry, 36, 2932-2938.
[Bianchi 1992] Bianchi, C.; Perego R.; Del Monte, U. Polypeptide composition of the 8S form of prolyl-tRNA synthetase from rat liver (1992), Biochem. Biophys. Res. Commun., 187, 1071-1076.
[Rivera 1984] Rivera, J.A.; Wang, Q.S.; Wong, J.T.F. A highly thermostable proline:tRNA ligase from Thermus aquaticus. Purification and enzyme-tRNA recognition at elevated temperatures (1984), Can. J. Biochem. Cell Biol., 62, 507-515.
[Busiello 1980] Busiello, V.; Di Girolamo, M.; Cini, C.; De Marco, C. beta-Selenaproline as competitive inhibitor of proline activation (1980), Biochim. Biophys. Acta, 606, 347-352.
[Arbeeny 1979] Arbeeny, C.M.; Briden, K.L.; Stirewalt, W.S. The activity and sedimentation properties of the aminoacyl-tRNA synthetases of rat skeletal muscle (1979), Biochim. Biophys. Acta, 564, 191-201.
[Jeannin 1976] Jeannin, G.; Burkard, G.; Weil, J.H. Aminoacylation of Phaseolus vulgaris cytoplasmic, chloroplastic and mitochondrial tRNAsPro and tRNAsLys by homologous and heterologous enzymes (1976), Biochim. Biophys. Acta, 442, 24-31.
[Norris 1974] Norris, R.D.; Fowden, L. Cold-lability of prolyl-tRNA synthetase from higher plants (1974), Phytochemistry, 13, 1677-1687.
[Norris 1973a] Norris, R.D.; Fowden, L. Pro-tRNA synthetase from Phaseolus aureus and Delonix regia (1973), Phytochemistry, 12, 2829-2841.
[Norris 1973b] Norris, R.D.; Fowden, L. A Comparison of the thermal stability and substrate binding constants of prolyl-tRNA synthetase from Phaseolus aureus and Delonix regia (1973), Phytochemistry, 12, 2109-2121.
[Norris 1972] Norris, R.D.; Fowden, L. Substrate discrimination by prolyl-tRNA synthetase from various higher plants (1972), Phytochemistry, 11, 2921-2935.
[Papas 1971] Papas, T.S.; Mehler, A.H. Kinetic studies of the prolyl transfer ribonucleic acid synthetase of Escherichia coli. Order of addition of substrates and release of products (1971), J. Biol. Chem., 246, 5924-5928.
[Norton 1964] Norton, S.J. Purification and properties of the prolyl RNA synthetase of Escherichia coli (1964), Arch. Biochem. Biophys., 106, 147-152.
[Peterson 1965] Peterson, P.J.; Fowden, L. Purification, properties and comparative specificities of the enzyme prolyl-transfer ribonucleic acid synthetase from Phaseolus aureus and Polygonatum multiflorum (1965), Biochem. J., 97, 112-124.
[Yaremchuk 2000a] Yaremchuk, A.; Kriklivyi, I.; Cusack, S.; Tukalo, M. Improved crystals of Thermus thermophilus prolyl-tRNA synthetase complexed with cognate tRNA obtained by crystallization from precipitate (2000), Acta Crystallogr. Sect. D, 56, 197-199.
[Stathopoulos 2001a] Stathopoulos, C.; Jacquin-Becker, C.; Becker, H.D.; Li, T.; Ambrogelly, A.; Longman, R.; Soll, D. Methanococcus jannaschii prolyl-cysteinyl-tRNA synthetase possesses overlapping amino acid binding sites (2001), Biochemistry, 40, 46-52.
[Wong 2002] Wong, F.C.; Beuning, P.J.; Nagan, M.; Shiba, K.; Musier-Forsyth, K. Functional role of the prokaryotic proline-tRNA synthetase insertion domain in amino acid editing (2002), Biochemistry, 41, 7108-7115.
[Yu 2001] Yu, X.Y.; Hill, J.M.; Yu, G.; Yang, Y.; Kluge, A.F.; Keith, D.; Finn, J.; Gallant, P.; Silverman, J.; Lim, A. A series of quinoline analogues as potent inhibitors of C. albicans prolyl tRNA synthetase (2001), Bioorg. Med. Chem. Lett., 11, 541-544.
[Yaremchuk 2000b] Yaremchuk, A.; Cusack, S.; Tukalo, M. Crystal structure of a eukaryote/archaeon-like protyl-tRNA synthetase and its complex with tRNAPro(CGG) (2000), EMBO J., 19, 4745-4758.
[Jacquin-Becker 2002] Jacquin-Becker, C.; Ahel, I.; Ambrogelly, A.; Ruan, B.; Soll, D.; Stathopoulos, C. Cysteinyl-tRNA formation and prolyl-tRNA synthetase (2002), FEBS Lett., 514, 34-36.
[Norcum 1999] Norcum, M.T.; Dignam, J.D. Immunoelectron microscopic localization of glutamyl-/prolyl-tRNA synthetase within the eukaryotic multisynthetase complex (1999), J. Biol. Chem., 274, 12205-12208.
[Nathanson 2000] Nathanson, L.; Deutscher, M.P. Active aminoacyl-tRNA synthetases are present in nuclei as a high molecular weight multienzyme complex (2000), J. Biol. Chem., 275, 31559-31562.
[Burke 2001] Burke, B.; Lipman, R.S.A.; Shiba, K.; Musier-Forsyth, K.; Hou, Y.M. Divergent adaptation of tRNA recognition by Methanococcus jannaschii prolyl-tRNA synthetase (2001), J. Biol. Chem., 276, 20286-20291.
[Beuning 2001] Beuning, P.J.; Musier-Forsyth, K. Species-specific differences in amino acid editing by class II prolyl-tRNA synthetase (2001), J. Biol. Chem., 276, 30779-30785.
[Ahel 2002] Ahel, I.; Stathopoulos, C.; Ambrogelly, A.; Sauerwald, A.; Toogood, H.; Hartsch, T.; Soll, D. Cysteine activation is an inherent in vitro property of prolyl-tRNA synthetases (2002), J. Biol. Chem., 277, 34743-34748.
[Ambrogelly 2002] Ambrogelly, A.; Ahel, I.; Polycarpo, C.; Bunjun-Srihari, S.; Krett, B.; Jacquin-Becker, C.; Ruan, B.; Kohrer, C.; Stathopoulos, C.; RajBhandary, U.L.; Soll, D. Methanocaldococcus jannaschii prolyl-tRNA synthetase charges tRNA(Pro) with cysteine (2002), J. Biol. Chem., 277, 34749-34754.
[Yaremchuk 2001] Yaremchuk, A.; Tukalo, M.; Grotli, M.; Cusack, S. A succession of substrate induced conformational changes ensures the amino acid specificity of Thermus thermophilus prolyl-tRNA synthetase: comparison with histidyl-tRNA synthetase (2001), J. Mol. Biol., 309, 989-1002.
[Kamtekar 2003] Kamtekar, S.; Kennedy, W.D.; Wang, J.; Stathopoulos, C.; Soll, D.; Steitz, T.A. The structural basis of cysteine aminoacylation of tRNAPro by prolyl-tRNA synthetases (2003), Proc. Natl. Acad. Sci. USA, 100, 1673-1678.
[Cusack 1998] Cusack, S.; Yaremchuk, A.; Krikliviy, I.; Tukalo, M. tRNAPro anticodon recognition by Thermus thermophilus prolyl-tRNA synthetase (1998), Structure, 6, 101-108.
[Ambrogelly 2005] Ambrogelly, A.; Kamtekar, S.; Stathopoulos, C.; Kennedy, D.; Soll, D. Asymmetric behavior of archaeal prolyl-tRNA synthetase (2005), FEBS Lett., 579, 6017-6022.
[Praetorius-Ibba 2005] Praetorius-Ibba, M.; Rogers, T.E.; Samson, R.; Kelman, Z.; Ibba, M. Association between Archaeal prolyl- and leucyl-tRNA synthetases enhances tRNA(Pro) aminoacylation (2005), J. Biol. Chem., 280, 26099-26104.
[Hati 2006] Hati, S.; Ziervogel, B.; Sternjohn, J.; Wong, F.C.; Nagan, M.C.; Rosen, A.E.; Siliciano, P.G.; Chihade, J.W.; Musier-Forsyth, K. Pre-transfer editing by class II prolyl-tRNA synthetase: role of aminoacylation active site in 'selective release' of noncognate amino acids (2006), J. Biol. Chem., 281, 27862-27872.
[Praetorius-Ibba 2007] Praetorius-Ibba, M.; Hausmann, C.D.; Paras, M.; Rogers, T.E.; Ibba, M. Functional association between three archaeal aminoacyl-tRNA synthetases (2007), J. Biol. Chem., 282, 3680-3687.
[Zhang 2006] Zhang, C.M.; Perona, J.J.; Ryu, K.; Francklyn, C.; Hou, Y.M. Distinct kinetic mechanisms of the two classes of aminoacyl-tRNA synthetases (2006), J. Mol. Biol., 361, 300-311.
[Crepin 2006] Crepin, T.; Yaremchuk, A.; Tukalo, M.; Cusack, S. Structures of two bacterial prolyl-tRNA synthetases with and without a cis-editing domain (2006), Structure, 14, 1511-1525.
[Burke 2008] Burke, B.; An, S.; Musier-Forsyth, K. Functional guanine-arginine interaction between tRNAPro and prolyl-tRNA synthetase that couples binding and catalysis (2008), Biochim. Biophys. Acta, 1784, 1222-1225.
[Splan 2008] Splan, K.E.; Ignatov, M.E.; Musier-Forsyth, K. Transfer RNA modulates the editing mechanism used by class II prolyl-tRNA synthetase (2008), J. Biol. Chem., 283, 7128-7134.
[Wei 2008] Wei, M.; Yang, Y.; Niu, M.; Desfosse, L.; Kennedy, R.; Musier-Forsyth, K.; Kleiman, L. Inability of HIV-1 produced in murine cells to selectively incorporate primer tRNALys3 (2008), J. Virol., 82, 12049-12059.
[Koehrer 2008] Koehrer, C.; Rajbhandary, U.L. The many applications of acid urea polyacrylamide gel electrophoresis to studies of tRNAs and aminoacyl-tRNA synthetases (2008), Methods, 44, 129-138.
[Jia 2008] Jia, J.; Arif, A.; Ray, P.S.; Fox, P.L. WHEP domains direct noncanonical function of glutamyl-prolyl tRNA synthetase in translational control of gene expression (2008), Mol. Cell, 29, 679-690.
[An 2008] An, S.; Barany, G.; Musier-Forsyth, K. Evolution of acceptor stem tRNA recognition by class II prolyl-tRNA synthetase (2008), Nucleic Acids Res., 36, 2514-2521.
[Larson 2012] Larson, E.T.; Kim, J.E.; Napuli, A.J.; Verlinde, C.L.; Fan, E.; Zucker, F.H.; Van Voorhis, W.C.; Buckner, F.S.; Hol, W.G.; Merritt, E.A. Structure of the prolyl-tRNA synthetase from the eukaryotic pathogen Giardia lamblia (2012), Acta Crystallogr. Sect. D, 68, 1194-1200.
[Son 2013] Son, J.; Lee, E.H.; Park, M.; Kim, J.H.; Kim, J.; Kim, S.; Jeon, Y.H.; Hwang, K.Y. Conformational changes in human prolyl-tRNA synthetase upon binding of the substrates proline and ATP and the inhibitor halofuginone (2013), Acta Crystallogr. Sect. D, 69, 2136-2145.
[Sanford 2012] Sanford, B.; Cao, B.; Johnson, J.M.; Zimmerman, K.; Strom, A.M.; Mueller, R.M.; Bhattacharyya, S.; Musier-Forsyth, K.; Hati, S. Role of coupled dynamics in the catalytic activity of prokaryotic-like prolyl-tRNA synthetases (2012), Biochemistry, 51, 2146-2156.
[Johnson 2013] Johnson, J.M.; Sanford, B.L.; Strom, A.M.; Tadayon, S.N.; Lehman, B.P.; Zirbes, A.M.; Bhattacharyya, S.; Musier-Forsyth, K.; Hati, S. Multiple pathways promote dynamical coupling between catalytic domains in Escherichia coli prolyl-tRNA synthetase (2013), Biochemistry, 52, 4399-4412.
[Bartholow 2014] Bartholow, T.G.; Sanford, B.L.; Cao, B.; Schmit, H.L.; Johnson, J.M.; Meitzner, J.; Bhattacharyya, S.; Musier-Forsyth, K.; Hati, S. Strictly conserved lysine of prolyl-tRNA synthetase editing domain facilitates binding and positioning of misacylated tRNAPro (2014), Biochemistry, 53, 1059-1068.
[Feng 2002] Feng, L.; Stathopoulos, C.; Ahel, I.; Mitra, A.; Tumbula-Hansen, D., Hartsch, T.; Söll, D. Aminoacyl-tRNA formation in the extreme thermophile Thermus thermophilus (2002), Extremophiles, 6, 167-174.
[Kumar 2012] Kumar, S.; Das, M.; Hadad, C.M.; Musier-Forsyth, K. Substrate specificity of bacterial prolyl-tRNA synthetase editing domain is controlled by a tunable hydrophobic pocket (2012), J. Biol. Chem., 287, 3175-3184.
[Lipman 2002a] Lipman, R.S.; Wang, J.; Sowers, K.R.; Hou, Y.M. Prevention of mis-aminoacylation of a dual-specificity aminoacyl-tRNA synthetase (2002), J. Mol. Biol., 315, 943-999.
[Lipman 2002b] Lipman, R.S.; Beuning, P.J.; Musier-Forsyth, K.; Hou, Y.M. Amino acid activation of a dual-specificity tRNA synthetase is independent of tRNA (2002), J. Mol. Biol., 316, 421-427.
[Saravanan Prabhu 2012] Saravanan Prabhu, N.; Ayyadurai, N.; Deepankumar, K.; Chung, T.; Lim, D.; Yun, H. Reassignment of sense codons: Designing and docking of proline analogs for Escherichia coli prolyl-tRNA synthetase to expand the genetic code (2012), J. Mol. Catal. B, 78, 57-64.
[Keller 2012] Keller, T.L.; Zocco, D.; Sundrud, M.S.; Hendrick, M.; Edenius, M.; Yum, J.; Kim, Y.J.; Lee, H.K.; Cortese, J.F.; Wirth, D.F.; Dignam, J.D.; Rao, A.; Yeo, C.Y.; Mazitschek, R.; Whitman, M. Halofuginone and other febrifugine derivatives inhibit prolyl-tRNA synthetase (2012), Nat. Chem. Biol., 8, 311-317.
[Yokozawa 2003] Yokozawa, J.; Okamoto, K.; Kawarabayasi, Y.; Kuno, A.; Hasegawa, T. Molecular recognition of proline tRNA by prolyl-tRNA synthetase from hyperthermophilic archaeon, Aeropyrum pernix K1 (2003), Nucleic Acids Res. Suppl., 2003, 247-248.
[Hewitt 2017] Hewitt, S.N.; Dranow, D.M.; Horst, B.G.; Abendroth, J.A.; Forte, B.; Hallyburton, I.; Jansen, C.; Baragana, B.; Choi, R.; Rivas, K.L.; Hulverson, M.A.; Dumais, M.; Edwards, T.E.; Lorimer, D.D.; Fairlamb, A.H.; Gray, D.W.; Read, K.D.; Lehane, A.M.; Kirk, K.; Myler, P.J.; Wernimont, A.; Walpole, C.; Stacy, R.; Bar, B.a.r.r. Biochemical and Structural characterization of selective allosteric inhibitors of the Plasmodium falciparum drug target, prolyl-tRNA-synthetase (2017), ACS Infect. Dis., 3, 34-44 .
[Adachi 2017] Adachi, R.; Okada, K.; Skene, R.; Ogawa, K.; Miwa, M.; Tsuchinaga, K.; Ohkubo, S.; Henta, T.; Kawamoto, T. Discovery of a novel prolyl-tRNA synthetase inhibitor and elucidation of its binding mode to the ATP site in complex with L-proline (2017), Biochem. Biophys. Res. Commun., 488, 393-399 .
[Boyarshin 2017] Boyarshin, K.S.; Priss, A.E.; Rayevskiy, A.V.; Ilchenko, M.M.; Dubey, I.Y.; Kriklivyi, I.A.; Yaremchuk, A.D.; Tukalo, M.A. A new mechanism of post-transfer editing by aminoacyl-tRNA synthetases catalysis of hydrolytic reaction by bacterial-type prolyl-tRNA synthetase (2017), J. Biomol. Struct. Dyn., 35, 669-682 .
[Jain 2014] Jain, V.; Kikuchi, H.; Oshima, Y.; Sharma, A.; Yogavel, M. Structural and functional analysis of the anti-malarial drug target prolyl-tRNA synthetase (2014), J. Struct. Funct. Genomics, 15, 181-190 .
[Lee 2016a] Lee, E.Y.; Lee, H.C.; Kim, H.K.; Jang, S.Y.; Park, S.J.; Kim, Y.H.; Kim, J.H.; Hwang, J.; Kim, J.H.; Kim, T.H.; Arif, A.; Kim, S.Y.; Choi, Y.K.; Lee, C.; Lee, C.H.; Jung, J.U.; Fox, P.L.; Kim, S.; Lee, J.S.; Kim, M.H. Infection-specific phosphorylation of glutamyl-prolyl tRNA synthetase induces antiviral immunity (2016), Nat. Immunol., 17, 1252-1262 .
[Lee 2016b] Lee, J.; Joshi, N.; Pasini, R.; Dobson, R.C.; Allison, J.; Leustek, T. Inhibition of Arabidopsis growth by the allelopathic compound azetidine-2-carboxylate is due to the low amino acid specificity of cytosolic prolyl-tRNA synthetase (2016), Plant J., 88, 236-246 .
[Ravishankar 2016] Ravishankar, S.; Ambady, A.; Swetha, R.G.; Anbarasu, A.; Ramaiah, S.; Sambandamurthy, V.K. Essentiality assessment of cysteinyl and lysyl-tRNA synthetases of Mycobacterium smegmatis (2016), PLoS ONE, 11, e0147188 .
[Jain 2015] Jain, V.; Yogavel, M.; Oshima, Y.; Kikuchi, H.; Touquet, B.; Hakimi, M.A.; Sharma, A. Structure of prolyl-tRNA synthetase-halofuginone complex provides basis for development of drugs against malaria and toxoplasmosis (2015), Structure, 23, 819-829 .